RUNX1-IT1 (chromosome 21 open reading frame 96)
Signalling relations curated in SPIKE. Organism: Homo sapiens.

Interacts with: PHLDA3 (Y2H) [PMID 17145710]